Reaction: 3-oxodocosanoyl-CoA [side 1] = 3-oxodocosanoyl-CoA [side 2]
Mass and charge balanced. Transport between compartments.

The same reaction in each source database:
- BiGG: 3-oxodocosanoyl-CoA(4-) [model boundary] = 3-oxodocosanoyl-CoA(4-) [extracellular]

Names: 3-oxodocosanoyl-CoA exchange

Source identifiers: BiGG EX_CE2250_e
MetaNetX MNXR142862
